Zearalenone
Canis lupus familiaris, Comparative Toxicogenomics Database, MeSH D015025

Interactions in context:
- ABCG2 protein results in increased transport of Zearalenone (PMID 30576553)
